References for The Pore-forming Tail Tip pb2 Protein of Phage T5 (T5-pb2) Family (TC 1.A.44)
============================================================

Boulanger, P., P. Jacquot, L. Plançon, M. Chami, A. Engel, C. Parquet, C. Herbeuval, and L. Letellier. (2008). Phage T5 straight tail fiber is a multifunctional protein acting as a tape measure and carrying fusogenic and muralytic activities. J. Biol. Chem. 283: 13556-13564.
Feucht, A., A. Schmid, R. Benz, H. Schwarz, and K.J. Heller. (1990). Pore formation associated with the tail-tip protein pb2 of bacteriophage T5. J. Biol. Chem. 265: 18561-18567.
Poranen, M.M., R. Daugelavicius, and D.H. Bamford. (2002). Common principles in viral entry. Annu. Rev. Microbiol. 56: 521-538.